Category: Alveolar epithelial cells
Organism: Homo sapiens
Source: UniProt tissue, tissue

Members (3):
1. CCDC59, CLCN3, IL31RA